Reaction: MET-enkephalin + Diprenorphine <-> Enzyme-ligand complex (SABIO-RK)

Gallus gallus: enzyme. Source: Methionine5-enkephalin and opiate binding sites in the neurohypophysis of the bird, Gallus domesticus (PMID 1315447).
  MET-enkephalin + Diprenorphine => Enzyme-ligand complex; tissue neurohypophysis